Post-Translational Modifications of BACE1 in Alzheimer's Disease
Post-Translational Modifications of BACE1 in Alzheimer's Disease. Wen Wen, et al. Curr Neuropharmacol. 2022 Jan 10;20(1):211-222. PMC9199555, F2

Processing of APP by the secretases. A) In the nonamyloidogenic pathway, APP is first cleaved by α-secretase within the Aβ sequence, which releases the APPsα ectodomain. Further processing of the resulting carboxyl terminal by γ-secretase results in the release of the p3 fragment. B) The amyloidogenic pathway is initiated when β-secretase cleaves APP at the amino terminus of the Aβ peptide and releases the APPsβ ectodomain. Further processing of the resulting carboxy-terminal fragment by γ-secretase results in the release of Aβ. C) The amino acid residues from various cleavage of APP. Aβ and p3 fragments of differing lengths are produced by processing of APP at two different sites by γ-secretase. Abbreviations: Aβ, amyloid-β; APP, amyloid precursor protein; APPsα, soluble amyloid precursor protein-α; APPsβ, soluble amyloid precursor protein-β; C83, carboxy-terminal fragment 83; C59, carboxy-terminal fragment 59; C99, carboxy-terminal fragment 99. The APP progressing was referred to literature [] and created on BioRender.com.
